Larocque2014 - Metabolic reconstruction of Clostridium difficile pathogenic strain 630 (iMLTC806cdf) (BioModels MODEL1409240004): Ubiquinone and other terpenoid-quinone biosynthesis
Organism: Clostridioides difficile 630
10 reactions.

- 2-oxoglutarate + L-tyrosine <=> L-glutamate + 3-(4-hydroxyphenyl)pyruvate in the cytosol. tyrosine:2-oxoglutarate aminotransferase (EC 2.6.1.1, 2.6.1.9), no gene assigned.
- all-trans-heptaprenyl diphosphate + isopentenyl diphosphate => all-trans-octaprenyl diphosphate + diphosphate in the cytosol. all-trans-octaprenyl-diphosphate synthase (EC 2.5.1.90), no gene assigned.
- all-trans-octaprenyl diphosphate + 1,4-dihydroxy-2-naphthoate => CO2 + diphosphate + 2-demethylmenaquinone in the cytosol. all-trans-polyprenyl diphosphate:1,4-dihydroxy-2-naphthoate polyprenyltransferase (EC 2.5.1.74), no gene assigned.
- S-adenosyl-L-methionine + 2-demethylmenaquinone => S-adenosyl-L-homocysteine + menaquinone in the cytosol. S-adenosyl-L-methione:demethylmenaquinone methyltransferase (EC 2.1.1.163), no gene assigned.
- NADH + H+ + menaquinone <=> NAD+ + menaquinol in the cytosol. NADH:menaquinone oxidoreductase (EC 1.6.5.2), no gene assigned.
- chorismate <=> isochorismate in the cytosol. isochorismate synthase (EC 5.4.4.2), no gene assigned.
- 2-oxoglutarate + isochorismate <=> pyruvate + CO2 + 2-succinyl-6-hydroxy-2,4-cyclohexadiene-1-carboxylate in the cytosol. 2-succinyl-6-hydroxy-2,4-cyclohexadiene-1-carboxylate synthase (EC 2.2.1.9), no gene assigned.
- 2-succinyl-6-hydroxy-2,4-cyclohexadiene-1-carboxylate <=> H2O + 2-succinylbenzoate in the cytosol. hydro-lyase (EC 4.2.1.113), no gene assigned.
- CoA + ATP + 2-succinylbenzoate => diphosphate + AMP + 2-succinylbenzoyl-CoA in the cytosol. o-succinylbenzoate-CoA ligase (EC 6.2.1.26), no gene assigned.
- 2-succinylbenzoyl-CoA <=> CoA + 1,4-dihydroxy-2-naphthoate in the cytosol. naphthoate synthase (EC 4.1.3.36), no gene assigned.